shikimate kinase
EC 2.7.1.71
Class: Transferases > Transferring phosphorus-containing groups > Phosphotransferases with an alcohol group as acceptor
Systematic name: ATP:shikimate 3-phosphotransferase
Also called: shikimate kinase (phosphorylating); shikimate kinase II

Reaction
* ATP + shikimate = ADP + 3-phosphoshikimate

Reactions in KEGG
* ATP + Shikimate <=> ADP + Shikimate 3-phosphate (R02412)

Substrates
* ATP; shikimate

Products
* ADP; 3-phosphoshikimate

Pathways
* Phenylalanine, tyrosine and tryptophan biosynthesis (map00400)
* Metabolic pathways (map01100)
* Biosynthesis of secondary metabolites (map01110)

Orthologs
* pentafunctional AROM polypeptide (ARO1, K13830): budding yeast ARO1
* shikimate kinase (aroK, aroL, K00891): Arabidopsis SK1, SK2; E. coli aroL, aroK
* shikimate kinase / 3-dehydroquinate synthase (aroKB, K13829)

History
* EC 2.7.1.71 created 1972

References
* Morell H and Sprinson DB. Shikimate kinase isoenzymes in Salmonella typhimurium. J Biol Chem 243:676-7 (1968) PMID:4866525
